AMP biosynthesis via de novo pathway in Corynebacterium efficiens (strain DSM 44549 / YS-314 / AJ 12310 / JCM 11189 / NBRC 100395)

Class: Purine metabolism

Sub-pathway: AMP from IMP
Step 1 of 2: Adenylosuccinate synthetase, gene purA (CE2597), UniProt Q8FMB0, EC 6.3.4.4
  IMP + L-aspartate + GTP = N(6)-(1,2-dicarboxyethyl)-AMP + GDP + phosphate + 2 H(+) [RHEA:15753]
  Cofactors: Mg(2+)
  Location: Cytoplasm
  Function: Plays an important role in the de novo pathway of purine nucleotide biosynthesis. Catalyzes the first committed step in the biosynthesis of AMP from IMP.
  Evidence for the pathway: by sequence model
